TAJ-NgR1-LINGO-1 signaling complex

Organism: Homo sapiens

Subunits:
Leucine-rich repeat and immunoglobulin-like domain-containing nogo receptor-interacting protein 1 (LINGO1, UniProt Q96FE5). Functional component of the Nogo receptor signaling complex (RTN4R/NGFR) in RhoA activation responsible for some inhibition of axonal regeneration by myelin-associated factors. Is also an important negative regulator of oligodentrocyte differentiation and axonal myelination. Acts in conjunction with RTN4 and RTN4R in regulating neuronal precursor cell motility during cortical development (By similarity).
Reticulon-4 receptor (RTN4R, UniProt Q9BZR6). Receptor for RTN4, OMG and MAG. Mediates axonal growth inhibition and may play a role in regulating axonal regeneration and plasticity in the adult central nervous system. Acts in conjunction with RTN4 and LIGO1 in regulating neuronal precursor cell motility during cortical development (By similarity).
Tumor necrosis factor receptor superfamily member 19 (TNFRSF19, UniProt Q9NS68). Can mediate activation of JNK and NF-kappa-B. May promote caspase-independent cell death.